Gut–vascular axis in IBD: pathways contributing to a prothrombotic phenotype
From Inflammation to Thrombosis: The Prothrombotic State and Cardiovascular Risk in Inflammatory Bowel Disease. Vlad Dumitru Brata, et al. Medicina (Kaunas). 2026 Feb;62(2). PMC12941768, F1

Gut–vascular axis in IBD: pathways contributing to a prothrombotic phenotype. (A) IBD-associated gut dysbiosis promotes barrier dysfunction, resulting in increased gut permeability and translocation of microbial products into the systemic circulation, including bacterial LPS and gut-derived metabolites (e.g., TMAO). Circulating LPS drives the recruitment of immune cells, together with the production of pro-inflammatory cytokines, such as TNF-α, IL-1β, and IL-6. These mediators promote endothelial activation with upregulation of adhesion molecules, sustaining leukocyte adhesion and promoting further inflammation. In parallel, endothelial dysfunction and inflammatory signaling induce the production of ROS and a reduction in NO bioavailability, contributing to endothelial dysfunction and a reduced endogenous anticoagulant reserve, establishing a prothrombotic vascular microenvironment. (B) LPS-TLR4 signaling links microbial translocation to thrombo-inflammation by activating monocytes, neutrophils, and platelets expressing TLR4. In monocytes, this activation promotes TF expression, initiating the extrinsic coagulation pathway through activating F VII and subsequent thrombin generation and fibrin formation. In parallel, LPS- and cytokine-driven platelet activation promotes platelet–neutrophil aggregate formation and amplifies leukocyte–platelet crosstalk, creating conditions that favor NET release. NETs contribute to immunothrombosis by providing a structural scaffold that traps platelets and erythrocytes, concentrates procoagulant proteins, and stabilizes fibrin-rich thrombi, thereby reinforcing thrombus propagation. Endothelial dysfunction further sustains thrombosis by shifting the hemostatic balance toward clot persistence through impaired fibrinolysis, reflected by reduced t-PA and increased PAI-1. Together, TF-dependent coagulation, platelet–leukocyte interactions, NET-mediated immunothrombosis, and impaired fibrinolysis converge on thrombosis. Abbreviations: IBD—inflammatory bowel disease; LPS—lipopolysaccharides; TMAO—trimethylamine-N-oxide; TNF-α—tumor necrosis factor alpha; IL-1β—interleukin 1β; IL-6—interleukin 6; ROS—reactive oxygen species; NO—nitric oxide; TLR4—Toll-like receptor 4; TF—tissue factor; F VIIa—activated coagulation factor number VII; NETs: neutrophil extracellular traps; t-PA—tissue plasminogen activator; PAI-1—plasminogen activator inhibitor-1

Candidate Homo sapiens genes, from OCR of the figure and alias matching: IRF6, TNF, IL1A, IL1B, IL6, TLR4, TF, SPINK5, HADHA, PLAT, SERPINE1, FGA, FGB, FGG
